Organism: Ceriporiopsis subvermispora (strain B) (White-rot fungus) (Gelatoporia subvermispora)

Member: Nonribosomal peptide synthetase NPS2, gene NPS2, UniProt A0A248AFK6, EC 6.3.2.-
  Function: Nonribosomal peptide synthetase; part of the siderophore basidioferrin biosynthetic pathway (PubMed:28842536). The biosynthesis of basidioferrin depends on the hydroxylation of ornithine to N(5)-hydroxyornithine, catalyzed by the monooxygenase SMO1 (PubMed:28842536). The second step, the acylation of N(5)-hydroxy-L-ornithine is catalyzed by a not yet identified N-acyltransferase (PubMed:22434909). Finally, assembly of basidioferrin is catalyzed by the nonribosomal peptide synthase (NRPS) NPS2 via amide bond formation between three L-AHO molecules to release the linear L-AHO trimer (PubMed:22434909). N-5-acetyl-N-5-hydroxy-L-ornithine (L-AHO) and N-5-cis-anhydromevalonyl-N-5-hydroxy-L-ornithine (L-AMHO) are accepted as the substrates by the NPS2 adenylation (A) domain, but only L-AHO is trimerized (PubMed:28842536).
  Evidence for the pathway: experimental (PMID:28842536)
Member: L-ornithine N(5)-monooxygenase, gene SMO1, UniProt M2PP75, EC 1.14.13.196
  L-ornithine + NADPH + O2 = N(5)-hydroxy-L-ornithine + NADP(+) + H2O [RHEA:41508]
  L-ornithine + NADH + O2 = N(5)-hydroxy-L-ornithine + NAD(+) + H2O [RHEA:41512]
  Cofactors: FAD
  Function: L-ornithine N(5)-monooxygenase; part of the siderophore basidioferrin biosynthetic pathway (PubMed:28842536). The biosynthesis of basidioferrin depends on the hydroxylation of ornithine to N(5)-hydroxyornithine, catalyzed by the monooxygenase SMO1 (PubMed:28842536). The second step, the acylation of N(5)-hydroxy-L-ornithine is catalyzed by a not yet identified N-acyltransferase (PubMed:22434909). Finally, assembly of basidioferrin is catalyzed by the nonribosomal peptide synthase (NRPS) NPS2 via amide bond formation between three L-AHO molecules to release the linear L-AHO trimer (PubMed:22434909).
  Evidence for the pathway: curator inference (PMID:28842536)

Pathway: Siderophore biosynthesis in Ceriporiopsis subvermispora (strain B) (White-rot fungus) (Gelatoporia subvermispora).
